Reaction: O2 + 2-Oxoglutarate + (Ala-Thr-Pro-Pro-Pro-Val)3 <-> CO2 + Succinate + 4-Hydroxyprolyl-peptide (SABIO-RK)

Arabidopsis thaliana: procollagen-proline dioxygenase (EC 1.14.11.2), P4H1 (Q9ZW86). Source: Cloning and characterization of a low molecular weight prolyl 4-hydroxylase from Arabidopsis thaliana. Effective hydroxylation of proline-rich, collagen-like, and hypoxia-inducible transcription factor alpha-like peptides (PMID 11976332).
  2-Oxoglutarate + O2 + (Ala-Thr-Pro-Pro-Pro-Val)3 => 4-Hydroxyprolyl-peptide + CO2 + Succinate; cofactor Fe2+, L-Ascorbate; recombinant; pH 7.8, 30 °C; concentration(L-Ascorbate) 0.001 M, concentration(Fe2+) 5e-05 M, Km((Ala-Thr-Pro-Pro-Pro-Val)3) 2e-05 M, concentration(2-Oxoglutarate) 0.0001 M